Text mining of the figure suggests these Homo sapiens genes: STAT3, MMP9, BCL2

Caption: Schematic representation of the identified epigenetic regulatory mechanism involved in the miR-124/STAT3 pathway in pediatric-UC. DNA-methylation in the promoter of MIR124 decreases the expression levels of the microRNA relieving its inhibitory effect on STAT3 levels, thus leading to increased STAT3 phosphorylation and consequently to higher levels of its direct target genes VEGF, BCL2, BCLXL and MMP9.
Paper: MicroRNA-124 Regulates STAT3 Expression and is Downregulated in Colon Tissues of Pediatric Patients with Ulcerative Colitis. Georgios Koukos, et al. Gastroenterology. ;145(4):842-52.e2. PMC4427058, Figure 7
Pathway figure: The identified epigenetic regulatory mechanism involved in the miR-124/STAT3 pathway in pediatric-UC
